# References for The 3 TMS cyd Operon Protein, CydX (CydX) Family (TC 8.A.79)

Allen, R.J., E.P. Brenner, C.E. VanOrsdel, J.J. Hobson, D.J. Hearn, and M.R. Hemm. (2014). Conservation analysis of the CydX protein yields insights into small protein identification and evolution. BMC Genomics 15: 946.
Hoeser, J., S. Hong, G. Gehmann, R.B. Gennis, and T. Friedrich. (2014). Subunit CydX of Escherichia coli cytochrome bd ubiquinol oxidase is essential for assembly and stability of the di-heme active site. FEBS Lett. 588: 1537-1541.
VanOrsdel, C.E., S. Bhatt, R.J. Allen, E.P. Brenner, J.J. Hobson, A. Jamil, B.M. Haynes, A.M. Genson, and M.R. Hemm. (2013). The Escherichia coli CydX protein is a member of the CydAB cytochrome bd oxidase complex and is required for cytochrome bd oxidase activity. J. Bacteriol. 195: 3640-3650.